Text mining of the figure suggests these Homo sapiens genes: JUND, SETD2, JUN, JUNB, FOSL2, FOS, FOSB, FOSL1

Caption: Illustration of the regulation of hypoxia-inducible genes. Under hypoxic conditions, the accumulation of HIF-1a was accompanied by an elevation of intercellular calcium. HIF-1 directly transactivates hypoxia-inducible genes. Ca activates the JNK/AP-1 pathway, which contributes to transactivation, and potentially may participate in the stabilization of the mRNA of hypoxia-inducible genes.
Paper: The Regulation of Hypoxic Genes by Calcium Involves c-Jun/AP-1, Which Cooperates with Hypoxia-Inducible Factor 1 in Response to Hypoxia. Konstantin Salnikow, et al. Mol Cell Biol. 2002 Mar;22(6):1734-1741. PMC135615, F10
Pathway figure: Illustration of the regulation of hypoxia-inducible genes
